CASP10 (caspase 10, apoptosis-related cysteine peptidase)
Signalling relations curated in SPIKE. Organism: Homo sapiens.

- Member of: ripoptosome (complex); secondary DISC (complex); caspases, initiator (family); pid_m_201618_FASLG/FAS/FADD/FAF1/Caspase 10 (complex)
- Upstream: ATM regulates (effect not stated) CASP10 by phosphorylation [Matsuoka 2007, PMID 17525332]
- Upstream: CFLAR inhibits (-) CASP10 by physical interaction [Srinivasula 1997, PMID 9228018] [Goltsev 1997, PMID 9289491]
- Upstream: CASP3 activates (+) CASP10 by proteolytic processing. feedback activation loop [Slee 1999, PMID 9922454]
- Upstream: TP53 activates (+) CASP10 by transcription regulation [Rikhof 2003, PMID 14688482]
- Upstream: FADD activates (+) CASP10 by physical interaction [Wang 2001, PMID 11717445]
- Downstream: CASP10 inhibits (-) RIPK1 by proteolytic processing [Fischer 2006, PMID 16186808]
- Downstream: CASP10 activates (+) BID by proteolytic processing [Fischer 2006, PMID 16186808]
- Downstream: CASP10 activates (+) CASP3 by proteolytic processing [Wang 2001, PMID 11717445] [Stennicke 1998, PMID 9765224]
- Interacts with: EDA2R (Y2H) [PMID 17145710]; RHOB (Y2H) [PMID 19637314]; FAS (Y2H) [PMID 17145710]; FASLG (Y2H) [PMID 16498403, 17145710]; CASP8 (Y2H) [PMID 11717445, 17145710, 17159907]; CASP10 [PMID 11717445]; CASP10 [PMID 11717445]; TNFSF10 (Y2H) [PMID 17145710]; FADD (Y2H) [PMID 9045686, 11717445, 17145710]; CFLAR (Y2H) [PMID 17145710]